guanosine(1370) in 16S rRNA + S-adenosyl-L-methionine = 2'-O-methylguanosine(1370) in 16S rRNA + S-adenosyl-L-homocysteine + H(+)
Rhea reaction RHEA:47756

Left side:
- guanosine(1370) in 16S rRNA: GENERIC:11899; reactive part GMP residue (CHEBI:74269, position 1370)
- S-adenosyl-L-methionine [S-adenosyl-L-methionine zwitterion]: CHEBI:59789; formula C15H23N6O5S, charge 1; SMILES C[S+](CC[C@H]([NH3+])C(=O)[O-])C[C@H]1O[C@@H](n2cnc3c(N)ncnc32)[C@H](O)[C@@H]1O
Right side:
- 2'-O-methylguanosine(1370) in 16S rRNA: GENERIC:11900; reactive part 2'-O-methylguanosine 5'-phosphate residue (CHEBI:74445, position 1370)
- S-adenosyl-L-homocysteine [S-adenosyl-L-homocysteine zwitterion]: CHEBI:57856; formula C14H20N6O5S, charge 0; SMILES Nc1ncnc2c1ncn2[C@@H]1O[C@H](CSCC[C@H]([NH3+])C(=O)[O-])[C@@H](O)[C@H]1O
- H(+) [hydron]: CHEBI:15378; formula H, charge 1; SMILES [H+]
Reaction SMILES (left to right): *O[C@H]1[C@@H](O)[C@H](N2C=NC3=C2N=C(N)NC3=O)O[C@@H]1COP(*)(=O)[O-].C[S+](CC[C@H]([NH3+])C(=O)[O-])C[C@H]1O[C@@H](N2C=NC3=C2N=CN=C3N)[C@H](O)[C@@H]1O>>*O[C@H]1[C@@H](OC)[C@H](N2C=NC3=C2N=C(N)NC3=O)O[C@@H]1COP(*)(=O)[O-].NC1=NC=NC2=C1N=CN2[C@@H]1O[C@H](CSCC[C@H]([NH3+])C(=O)[O-])[C@@H](O)[C@H]1O.[H+]
Status: approved, chemically balanced.
Gene Ontology function: GO:0062105 RNA 2'-O-methyltransferase activity
Specific form of: a ribonucleotide in rRNA + S-adenosyl-L-methionine = a 2'-O-methylribonucleotide in rRNA + S-adenosyl-L-homocysteine + H(+) (RHEA:48628)

Enzymes curated in Swiss-Prot (2 proteins, 2 organisms):
- Homo sapiens (Human): MRM3, rRNA methyltransferase 3, mitochondrial (Q9HC36; experimental; PMID:35177605, PMID:24036117, PMID:25074936)
- Mus musculus (Mouse): Mrm3, rRNA methyltransferase 3, mitochondrial (Q5ND52; by similarity)

Literature: PMID:24036117, PMID:25074936
